Pathway figure: ILOCi detected genes from CAD and their maps in 'cytokine-cytokine receptor interaction' pathway
Paper: iLOCi: a SNP interaction prioritization technique for detecting epistasis in genome-wide association studies. Jittima Piriyapongsa, et al. BMC Genomics. 2012;13(Suppl 7):S2-S2. PMC3521387, Figure 8
Candidate Homo sapiens genes, from OCR of the figure and alias matching: OSM, LTA, FAS, SAG, POR, PRL

Caption: The iLOCi detected genes from CAD and their maps in 'cytokine-cytokine receptor interaction' pathway. The KEGG pathway diagram [] shows the mapping of CAD-associated genes identified among 1000 top ranked iLOCi pairs in 'cytokine-cytokine receptor interaction' pathway. The gene families containing the genes previously reported in the HuGE Navigator database and novel disease genes are highlighted in the red boxes and the blue boxes, respectively, with their associated gene names.
